Pathways involved in apoptotic and EMT effect by genistein in HT-29 cells
Genistein induces apoptosis of colon cancer cells by reversal of epithelial-to-mesenchymal via a Notch1/NF-κB/slug/E-cadherin pathway. Panpan Zhou, et al. BMC Cancer. 2017;17:813. PMC5715491, Fig. 7

Pathways involved in apoptotic and EMT effect by genistein in HT-29 cells. Genistein reverse the EMT by promoting E-cadherin expression and inhibiting N-cadherin expression; combine with the regulations of EMT makers, Snail2/slug, ZEB1, and TWIST1. Genistein promotes Bax/Bcl-2 and caspase-8 activity by inhibiting notch-1. The notch-1 reduction leads to the inhibition of both p-NF-κB and NF-κB expression results in a reduction of EMT

Automatic matches of the figure's words to Homo sapiens gene names (unchecked): CDH1, CDH2, BAX, ZEB1, TWIST1
